EC 1.14.11.33: DNA oxidative demethylase (BRENDA) (part 2 of 2)
Reaction: DNA-base-CH3 + 2-oxoglutarate + O2 = DNA-base + formaldehyde + succinate + CO2

Protein in Homo sapiens: studied in [Yi 2009, Koivisto 2003, Koivisto 2004, Ougland 2004, Mishina 2004b, Falnes 2004a, Falnes 2004b, Duncan 2002, Li 2013, Beharry 2016, Wang 2015, Silvestrov 2014]; ALKBH2 (Q6NS38), ALKBH3 (Q96Q83) (ALKBH2 (Q6NS38): isoform ABH2; ALKBH3 (Q96Q83): isoform ABH3) [Sedgwick 2006]; ALKBH3 (Q96Q83) (ALKBH3 (Q96Q83): isoform ABH3) [Aas 2003]; ALKBH2 (Q6NS38) [Soll 2017]
Natural substrates and products in Homo sapiens: methylated double-stranded bacteriophage lambda + 2-oxoglutarate + O2 -> double-stranded bacteriophage lambda + formaldehyde + succinate + CO2 [Aas 2003]; methylated RNA bacteriophage MS2 + 2-oxoglutarate + O2 -> RNA bacteriophage MS2 + formaldehyde + succinate + CO2 (isoform ABH3 reactivates methylated single-stranded RNA bacteriophage MS2) [Aas 2003]; isoform ABH2 does not reactivate methylated RNA bacteriophage MS2 or methylated double-stranded bacteriophage lambda [Aas 2003]; N3-methylcytosine + 2-oxoglutarate + O2 -> cytosine + formaldehyde + succinate + CO2 [Li 2013]; DNA-1-methyladenine + 2-oxoglutarate + O2 -> DNA-adenine + formaldehyde + succinate + CO2 [Wang 2015, Soll 2017]; DNA-3-methylcytosine + 2-oxoglutarate + O2 -> DNA-cytosine + formaldehyde + succinate + CO2 [Wang 2015, Soll 2017]; DNA-base-CH3 + 2-oxoglutarate + O2 -> DNA-base + formaldehyde + succinate + CO2 [Silvestrov 2014]
Substrates and products in Homo sapiens: DNA-1,6-ethenoadenine + O2 -> DNA-adenine + glyoxal [Yi 2009]; DNA-1-methyladenine + 2-oxoglutarate + O2 -> DNA-adenine + formaldehyde + succinate + CO2 (DNA-1-methyladenine is demethylated by isoforms ABH2 and ABH3) [Yi 2009]; DNA-1-methylguanine + 2-oxoglutarate + O2 -> DNA-guanine + formaldehyde + succinate + CO2 (DNA-1-methylguanine is also repaired by AlkB, but less efficiently as DNA-1-methyladenine or DNA-3-methylcytosine) [Yi 2009]; DNA-3-methylcytosine + 2-oxoglutarate + O2 -> DNA-cytosine + formaldehyde + succinate + CO2 (DNA-1-methylcytosine is demethylated by isoforms ABH2 and ABH3. Isoform ABH1 exclusively repairs DNA-3-methylcytosine in single-stranded DNA with low activity) [Yi 2009]; DNA-3-methylthymine + 2-oxoglutarate + O2 -> DNA-thymine + formaldehyde + succinate + CO2 (DNA-3-methylthymine is also repaired by AlkB, but less efficiently as DNA-1-methyladenine or DNA-3-methylcytosine. Isoform FTO repairs DNA-3-methylthymine) [Yi 2009]; isoform ABH2 prefers double-stranded DNA while isoforms ABH3 and ABH1 work better on single-stranded substrates [Yi 2009]; 1-methyl-dAMP + 2-oxoglutarate + O2 -> dAMP + formaldehyde + succinate + CO2 (low activity) [Koivisto 2003]; 1-methyl-dATP + 2-oxoglutarate + O2 -> dATP + formaldehyde + succinate + CO2 (low activity) [Koivisto 2003]; 2'-deoxy-1-methyl-adenosine 3'-phosphate + 2-oxoglutarate + O2 -> 2'-deoxyadenosine 3'-phosphate + formaldehyde + succinate + CO2 (low activity) [Koivisto 2003]; d(Tpm1A) + 2-oxoglutarate + O2 -> d(TpA) + formaldehyde + succinate + CO2 (low activity) [Koivisto 2003]; d(Tpm1ApT) + 2-oxoglutarate + O2 -> d(TpApT) + formaldehyde + succinate + CO2 (low activity) [Koivisto 2003]; DNA-1-methyladenine + 2-oxoglutarate + O2 -> DNA-adenine + formaldehyde + succinate + CO2 [Koivisto 2003, Koivisto 2004, Ougland 2004, Aas 2003, Mishina 2004b, Falnes 2004a, Falnes 2004b]; DNA-3-methylcytosine + 2-oxoglutarate + O2 -> DNA-cytosine + formaldehyde + succinate + CO2 [Koivisto 2003, Koivisto 2004, Ougland 2004, Aas 2003, Mishina 2004b, Falnes 2004a, Falnes 2004b]; N1-methyl-ATP + 2-oxoglutarate + O2 -> ATP + formaldehyde + succinate + CO2 (low activity) [Koivisto 2003]; poly(dm1A) + 2-oxoglutarate + O2 -> poly(dA) + formaldehyde + succinate + CO2 (low activity) [Koivisto 2003]; DNA-3-methylthymine + 2-oxoglutarate + O2 -> DNA-thymine + formaldehyde + succinate + CO2 (3-methylthymine residues in DNA is repaired inefficiently in vivo. The ABH3 protein repairs 3-methylthymine in both single-stranded and double-stranded polydeoxynucleotides, whereas the ABH2 protein prefers a duplex substrate) [Koivisto 2004]
Substrates and products in Homo sapiens: methylated poly(deoxythymine) + 2-oxoglutarate + O2 -> poly(deoxythymine) + formaldehyde + succinate + CO2 [Koivisto 2004]; the enzyme does not demethylate 3-methyladenine, 7-methyladenine, 7-methylguanine, thymine (5-methyluracil), and 5-methylcytosine [Koivisto 2004]; DNA-1-ethyladenine + 2-oxoglutarate + O2 => DNA-adenine + acetaldehyde + succinate + CO2 [Sedgwick 2006]; DNA-1-methyladenine + 2-oxoglutarate + O2 => DNA-adenine + formaldehyde + succinate + CO2 (good substrate) [Sedgwick 2006]; DNA-1-methylguanine + 2-oxoglutarate + O2 => DNA-guanine + formaldehyde + succinate + CO2 (weak substrate) [Sedgwick 2006]; DNA-3-methylcytosine + 2-oxoglutarate + O2 => DNA-cytosine + formaldehyde + succinate + CO2 (good substrate) [Sedgwick 2006]; DNA-3-methylthymine + 2-oxoglutarate + O2 => DNA-thymine + formaldehyde + succinate + CO2 (weak substrate) [Sedgwick 2006]; methylated poly(deoxyadenine) + 2-oxoglutarate + O2 => poly(deoxyadenine) + formaldehyde + succinate + CO2 [Sedgwick 2006]; methylated poly(deoxycytosine) + 2-oxoglutarate + O2 => poly(deoxycytosine) + formaldehyde + succinate + CO2 [Sedgwick 2006]; isoform ABH2 shows some preference for methylated poly(dA) over methylated poly(dC) and also prefers a double-stranded substrate. not ABH2 cannot demethylate 1-methyladenine in RNA [Sedgwick 2006]; isoform ABH2 shows some preference for methylated poly(dC) over methylated poly(dA) and also prefers a single-stranded substrate. Isoform ABH3 can also demethylate 1-methyladenine in RNA [Sedgwick 2006]; methylated luciferase-mRNA + 2-oxoglutarate + O2 -> luciferase-mRNA + formaldehyde + succinate + CO2 [Ougland 2004]; methylated tRNA-Phe + 2-oxoglutarate + O2 -> tRNAPhe + formaldehyde + succinate + CO2 [Ougland 2004]; ABH2 does not repair RNA. ABH2 acts more efficiently on double-stranded DNA [Aas 2003]; ABH3 also repairs RNA. ABH3 prefers single-stranded nucleic acids [Aas 2003]; repair of alkylated poly(A) by ABH3 is almost as efficient as repair of poly(dA), and repair of poly(C) is substantially more efficient than repair of poly(dA), although not as good as repair of poly(dC) and single-stranded bacteriophage M13 DNA [Aas 2003]; ABH3 prefers single-stranded DNA and RNA substrates, whereas ABH2 can repair damage in both single- and double-stranded DNA. Isoform ABH1 does not show any DNA repair activity [Mishina 2004b]; isoform ABH3 prefers single-stranded DNA (also under magnesium-free conditions) and RNA, while isoform ABH2 prefers double-stranded DNA (only in the presence of magnesium) and RNA [Falnes 2004a]
Substrates and products in Homo sapiens: RNA-1-methyladenine + 2-oxoglutarate + O2 -> RNA-adenine + formaldehyde + succinate + CO2 [Falnes 2004a, Falnes 2004b]; RNA-3-methylcytosine + 2-oxoglutarate + O2 -> RNA-cytosine + formaldehyde + succinate + CO2 [Falnes 2004a, Falnes 2004b]; DNA-3-methylthymine + 2-oxoglutarate + O2 -> DNA-thymine + formaldehyde + succinate + CO2 [Falnes 2004b]; tRNA-1-methylguanine + 2-oxoglutarate + O2 -> tRNA-guanine + formaldehyde + succinate + CO2 [Falnes 2004b]; 1-ethyladenine + O2 + 2-oxoglutarate -> adenine + CO2 + acetaldehyde + succinate + H+ [Duncan 2002]; 1-methyladenine + O2 + 2-oxoglutarate -> adenine + CO2 + formaldehyde + succinate + H+ [Duncan 2002]; 3-methylcytosine + O2 + 2-oxoglutarate -> cytosine + CO2 + formaldehyde + succinate + H+ [Duncan 2002]; 1-methyl-adenine in 5'-dAAAA-1MeA-YYAAA + 2-oxoglutarate + O2 -> 5'-dAAAAAYYAAA + formaldehyde + succinate + CO2 [Beharry 2016]; DNA-1-methyldeoxyadenine + 2-oxoglutarate + O2 -> DNA-deoxyadenine + formaldehyde + succinate + CO2 [Wang 2015]; DNA-base-CH3 + 2-oxoglutarate + O2 -> DNA-base + formaldehyde + succinate + CO2 [Silvestrov 2014]
Cofactors in Homo sapiens: 2-oxoglutarate [Yi 2009, Koivisto 2003, Koivisto 2004, Sedgwick 2006, Ougland 2004, Aas 2003, Mishina 2004b, Falnes 2004a, Falnes 2004b]
Metals and ions in Homo sapiens: Fe2+ (AlkB uses a non-heme mononuclear iron(II)) [Yi 2009]; Fe2+ (required for activity) [Koivisto 2003, Sedgwick 2006, Ougland 2004, Aas 2003, Mishina 2004b, Falnes 2004a, Falnes 2004b]; Fe2+ (dependent on) [Koivisto 2004]; Mg2+ (the double-stranded DNA preference of isoform ABH2 is observed only in the presence of magnesium, the presence of magnesium stimulates the activity of isoform ABH2 on double-stranded DNA, but inhibits its activity on single-stranded DNA (maximal effect is observed in the presence of 10 mM MgCl2)) [Falnes 2004a]; Fe2+ (required) [Li 2013, Soll 2017]
Inhibitors (-) in Homo sapiens: D-2-hydroxyglutarate [Wang 2015, Soll 2017]
IC50 in Homo sapiens: 0.5 mM for D-2-hydroxyglutarate (isoform ALKBH2, pH and temperature not specified in the publication) [Wang 2015]
KM in Homo sapiens: 0.0004 mM for 1-methyl-adenine in 5'-dAAAA-1MeA-YYAAA (pH not specified in the publication, temperature not specified in the publication) [Beharry 2016]
kcat in Homo sapiens: 0.04 s-1 for 1-methyl-adenine in 5'-dAAAA-1MeA-YYAAA (pH not specified in the publication, temperature not specified in the publication) [Beharry 2016]
Function in Homo sapiens: physiological function (AlkB corrects some of the unwanted methylations of DNA bases by a unique oxidative demethylation in which the methyl carbon is liberated as formaldehyde. The enzyme also repairs exocyclic DNA lesions) [Yi 2009]; physiological function (ABH3 restores the biological function of mRNA and tRNA inactivated by chemical methylation. A methylation-induced block in translation of an mRNA can be readily relieved by treatment with ABH3 prior to translation. Chemical methylation of tRNA-Phe inhibits aminoacylation and translation, but the inhibition can be reversed by ABH3) [Ougland 2004]; physiological function (isoform ABH2 repairs DNA close to the replication forks, is more active on double-stranded than on single-stranded DNA and is present in different subnuclear compartments at different stages of the cell cycle) [Aas 2003]; physiological function (the nuclear localization of ABH3 and the clear preference for single-stranded DNA and RNA suggest that ABH3 has a role in maintenance of nuclear single-stranded DNA and RNA, with genes undergoing transcription potentially being its main targets) [Aas 2003]; evolution (ABH2 is a member of the ABH family DNA repair dioxygenases) [Li 2013]; malfunction (ABH2 knockdown impairs rDNA transcription and leads to increased single-stranded and double-stranded DNA breaks that are more pronounced in the rDNA genes, whereas ABH2 overexpression protects cells from methyl-methanesulfonate-induced DNA damage and inhibition of rDNA transcription) [Li 2013]; ABH2 associates with DNA repair proteins Ku70/Ku80, overview [Li 2013]; physiological function (critical role of ABH2 in maintaining rDNA gene integrity and transcription, the DNA alkylation repair enzyme ABH2/ALKBH2 is highly enriched in the nucleolus. ABH2 overexpression protects cells from methyl-methanesulfonate-induced DNA damage and inhibition of rDNA transcription. In response to massive alkylation damage, ABH2 rapidly redistributes from the nucleolus to nucleoplasm. ABH2 interacts with DNA repair proteins Ku70 and Ku80 as well as nucleolar proteins nucleolin, nucleophosmin 1, and upstream binding factor. ABH2 associates with and promotes rDNA transcription through its DNA repair activity. The physical association between ABH2 and Ku70/Ku80 may help mobilize ABH2 to DSBs to remove alkylation damage and thus facilitate the DNA repair process, or the physical association between ABH2 and Ku70/Ku80 may allow Ku70/Ku80 to sense the potential sites of DSBs through recognition of alkylation damages by ABH2) [Li 2013]
Localisation in Homo sapiens: nucleus [Sedgwick 2006, Aas 2003]; cytoplasm (diffuse presence of YFP-ABH3 construct) [Duncan 2002]; nucleolus (accumulation of YFP-ABH2 construct) [Duncan 2002]; nucleoplasm (diffuse presence of YFP-ABH2 construct) [Duncan 2002]; nucleus (diffuse presence of YFP-ABH3 construct) [Duncan 2002]; actinomycin D treatment resulted in nuclear localization of ABH2. DNAse I treatment results in a loss of ABH2 nucleolar localization. ABH2 nucleolar localization is dependent on its association with both DNA and RNA [Li 2013]; nucleolus (nucleolar localization sequence RKRPRR at aa38-aa43 of ABH2, mutation of RKR to AAA within this sequence impaired the nuclear and nucleolar localization of ABH2 in HeLa cells. ABH2 associates with nucleolar proteins NCL, NPM1, and UBF) [Li 2013]
Source tissue in Homo sapiens: bladder (high ABH2 and ABH3 mRNA levels) [Duncan 2002]; colon (high ABH3 mRNA levels) [Duncan 2002]; HeLa cell (high ABH2 mRNA levels) [Duncan 2002]; liver (high ABH2 mRNA levels) [Duncan 2002]; prostate gland (high ABH3 mRNA levels) [Duncan 2002]; spleen (high ABH3 mRNA levels) [Duncan 2002]; HEK-293T cell [Li 2013]; HeLa cell [Li 2013]; U2-OS cell [Li 2013]; prostate [Beharry 2016]; HT-1080 cell [Wang 2015]; U87-MG cell [Wang 2015]
Variants in Homo sapiens: H131C (the mutant slightly prefers single-stranded DNA substrates over any double-stranded DNA) [Mishina 2004b]; H171C (the ABH2 mutant shows indistinguishable chromatographic behaviors from those of the wild type proteins and cross-links efficiently with the single-stranded DNA-1 and DNA3-6) [Mishina 2004b]; H191C (the ABH3 mutant shows indistinguishable chromatographic behaviors from those of the wild type proteins and cross-links to DNA-1 much more efficiently than the wild type protein after a 20 h incubation) [Mishina 2004b]; H231C (the ABH1 mutant shows indistinguishable chromatographic behaviors from those of the wild type proteins, no cross-link between the mutant protein and the single-stranded and double-stranded DNA probes is observed) [Mishina 2004b]; D173A (site-directed mutagenesis, the mutant maintains nucleolar localization, but is not able to enhance transcription from the rDNA luciferase reporter. eÉctopic expression of wild-type ABH2 leads to a 2.5fold increase of pre-rRNA, whereas ectopic expression of D173A mutant only leads to a marginal increase of pre-rRNA) [Li 2013]; C118A the mutant shows wild type activity [Silvestrov 2014]; C118A/C129A the mutant shows wild type activity [Silvestrov 2014]; C129A the mutant shows wild type activity [Silvestrov 2014]; C129A/H134A the mutant shows 65% of wild type activity [Silvestrov 2014]; C304A the mutant shows wild type activity [Silvestrov 2014]; C304A/C371A the mutant shows wild type activity [Silvestrov 2014]; C371A the mutant shows wild type activity [Silvestrov 2014]; C371A/H372A the mutant shows wild type activity [Silvestrov 2014]; H113A the mutant shows wild type activity [Silvestrov 2014]; H113A/C118A the mutant shows 83% of wild type activity [Silvestrov 2014]; H113A/C118A/C129A/H134A the mutant shows 69% of wild type activity [Silvestrov 2014]; H113A/C129A the mutant shows wild type activity [Silvestrov 2014]; H134A the mutant shows wild type activity [Silvestrov 2014]; H303A the mutant shows wild type activity [Silvestrov 2014]; H303A/C304A the mutant shows wild type activity [Silvestrov 2014]; H372A the mutant shows wild type activity [Silvestrov 2014]
pH optimum in Homo sapiens: 6.5 (repair of DNA-3-methylthymine by ABH3 is optimal at pH 6.5, but inefficient) [Koivisto 2004]; 7.6-8 (DNA-3-methylcytosine is repaired optimally at pH 7.5-8.0) [Koivisto 2004]
Cloning in Homo sapiens: isoforms ABH2 and ABH3 are expressed in Sf9 insect cells [Koivisto 2003]; isoforms ABH2 and ABH3 are expressed in baculovirus-infected Sf9 insect cells [Koivisto 2004]; expressed in Escherichia coli BL21(DE3) cells and in Sf9 insect cells [Sedgwick 2006]; expressed in Escherichia coli BL21(DE3) cells and in Sf9 insect cells. ABH3 expressed in insect cells contains no posttranslational modifications but is nevertheless found to be 5fold more active than ABH3 purified from Escherichia coli, suggesting ABH3 may not be correctly folded when purified from Escherichia coli [Ougland 2004]; expressed in Escherichia coli BL21(DE3) cells [Aas 2003, Mishina 2004b]; expression of GFP-tagged enzyme in HeLa cells, localization in nucleoli due to the genuine nucleolar localization signal sequence. Ectopic expression of wild-type ABH2 leads to a 2.5fold increase of pre-rRNA, whereas ectopic expression of D173A mutant only leads to a marginal increase of pre-rRNA [Li 2013]; expressed in Escherichia coli CodonPlus RIPL cells [Silvestrov 2014]
Purification in Homo sapiens: Ni-NTA column chromatography [Koivisto 2003]; Ni-NTA agarose column chromatography [Koivisto 2004]; His-tagged enzyme is purified by Ni-NTA agarose column chromatography [Sedgwick 2006]; Ni-NTA column chromatography and UnoS column chromatography [Aas 2003]; DEAE-cellulose column chromatography, S-Sepharose column chromatography, Ni-NTA column chromatography, and Mono-S cation exchange column chromatography [Mishina 2004b]
Application in Homo sapiens: analysis (development of a fluorogenic probe design (MAQ) that is directly responsive to ALKBH3 repair activity. MAQ uses the fluorescence-quenching properties of 1-methyladenine, removal of the alkyl group results in an more than 10fold light-up signal. The probe is specific for ALKBH3 over its related homologue ALKBH2 and can be used to identify and measure the effectiveness of enzyme inhibitors. The probe functions efficiently in cells, allowing imaging and quantitation of ALKBH3 activity by microscopy and flow cytometry) [Beharry 2016]
Names used in Homo sapiens: ABH1 (isoform) [Yi 2009, Mishina 2004b]; ABH2 (isoform) [Yi 2009, Koivisto 2003, Koivisto 2004, Sedgwick 2006, Aas 2003, Mishina 2004b, Falnes 2004a, Falnes 2004b]; ABH3 (isoform) [Yi 2009, Koivisto 2003, Koivisto 2004, Sedgwick 2006, Aas 2003, Mishina 2004b, Falnes 2004a, Falnes 2004b]; FTO (isoform) [Yi 2009]; 1-methyladenine-DNA dioxygenase [Koivisto 2003]; AlkB [Sedgwick 2006, Soll 2017]; ABH3 [Ougland 2004, Duncan 2002]; ABH2 [Duncan 2002, Li 2013]; ALKBH3 [Beharry 2016]; ALKBH2 (isoform) [Wang 2015, Soll 2017]; ALKBH3 (isoform) [Wang 2015]; ABH1 [Silvestrov 2014]; AlkB homolog 1 [Silvestrov 2014]

Protein in Blackberry virus Y: studied in [van den Born 2008]
Substrates and products in Blackberry virus Y: DNA-1-methyladenine + 2-oxoglutarate + O2 -> DNA-adenine + formaldehyde + succinate + CO2 [van den Born 2008]; DNA-3-methylcytosine + 2-oxoglutarate + O2 -> DNA-cytosine + formaldehyde + succinate + CO2 [van den Born 2008]; methylated DNA bacteriophage M13mp18 + 2-oxoglutarate + O2 -> DNA bacteriophage M13mp18 + formaldehyde + succinate + CO2 [van den Born 2008]; methylated RNA bacteriophage MS2 + 2-oxoglutarate + O2 -> RNA bacteriophage MS2 + formaldehyde + succinate + CO2 [van den Born 2008]; the viral AlkB protein prefers single-stranded RNA over single-stranded DNA substrates (10fold) [van den Born 2008]; RNA-1-methyladenine + 2-oxoglutarate + O2 -> RNA-adenine + formaldehyde + succinate + CO2 [van den Born 2008]; RNA-3-methylcytosine + 2-oxoglutarate + O2 -> RNA-cytosine + formaldehyde + succinate + CO2 [van den Born 2008]
Cofactors in Blackberry virus Y: 2-oxoglutarate [van den Born 2008]
Metals and ions in Blackberry virus Y: Fe2+ (required for activity) [van den Born 2008]
Function in Blackberry virus Y: physiological function (viral AlkB proteins maintain the integrity of the viral RNA genome through repair of deleterious methylation damage) [van den Born 2008]
Variants in Blackberry virus Y: D61A (the mutant is unable to rescue methylated RNA phage MS2 and is unable to convert 2-oxoglutarate to succinate) [van den Born 2008]; H59A (the mutant is unable to rescue methylated RNA phage MS2 and is unable to convert 2-oxoglutarate to succinate) [van den Born 2008]
Cloning in Blackberry virus Y: expressed in Escherichia coli BL21-CodonPlus(DE3)-RIPL cells [van den Born 2008]
Purification in Blackberry virus Y: TALON metal affinity resin column chromatography [van den Born 2008]
Names used in Blackberry virus Y: AlkB [van den Born 2008]

Protein in blueberry scorch virus / grapevine virus A: studied in [van den Born 2008]
Substrates and products in blueberry scorch virus / grapevine virus A: DNA-1-methyladenine + 2-oxoglutarate + O2 -> DNA-adenine + formaldehyde + succinate + CO2 [van den Born 2008]; DNA-3-methylcytosine + 2-oxoglutarate + O2 -> DNA-cytosine + formaldehyde + succinate + CO2 [van den Born 2008]; methylated DNA bacteriophage M13mp18 + 2-oxoglutarate + O2 -> DNA bacteriophage M13mp18 + formaldehyde + succinate + CO2 [van den Born 2008]; methylated RNA bacteriophage MS2 + 2-oxoglutarate + O2 -> RNA bacteriophage MS2 + formaldehyde + succinate + CO2 [van den Born 2008]; the viral AlkB protein prefers single-stranded RNA over single-stranded DNA substrates (10fold) [van den Born 2008]; RNA-1-methyladenine + 2-oxoglutarate + O2 -> RNA-adenine + formaldehyde + succinate + CO2 [van den Born 2008]; RNA-3-methylcytosine + 2-oxoglutarate + O2 -> RNA-cytosine + formaldehyde + succinate + CO2 [van den Born 2008]
Cofactors in blueberry scorch virus / grapevine virus A: 2-oxoglutarate [van den Born 2008]
Metals and ions in blueberry scorch virus / grapevine virus A: Fe2+ (required for activity) [van den Born 2008]
Function in blueberry scorch virus / grapevine virus A: physiological function (viral AlkB proteins maintain the integrity of the viral RNA genome through repair of deleterious methylation damage) [van den Born 2008]
Cloning in blueberry scorch virus / grapevine virus A: expressed in Escherichia coli BL21-CodonPlus(DE3)-RIPL cells [van den Born 2008]
Purification in blueberry scorch virus / grapevine virus A: TALON metal affinity resin column chromatography [van den Born 2008]
Names used in blueberry scorch virus / grapevine virus A: AlkB [van den Born 2008]

Protein in Acanthamoeba polyphaga Mimivirus / Agrobacterium tumefaciens / Cryptosporidium parvum / Rickettsia felis / Tetrahymena thermophila: studied in [Zdzalik 2014]
Natural substrates and products in Acanthamoeba polyphaga Mimivirus / Agrobacterium tumefaciens / Cryptosporidium parvum / Rickettsia felis / Tetrahymena thermophila: the enzyme displays both DNA repair activity and wobble uridine modification of tRNA [Zdzalik 2014]
Substrates and products in Acanthamoeba polyphaga Mimivirus / Agrobacterium tumefaciens / Cryptosporidium parvum / Rickettsia felis / Tetrahymena thermophila: DNA-1,N6-ethenoadenine + 2-oxoglutarate + O2 -> ? [Zdzalik 2014]; DNA-1-methylcytosine-CH3 + 2-oxoglutarate + O2 -> DNA-cytosine + formaldehyde + succinate + CO2 [Zdzalik 2014]; DNA-3,N4-ethenocytosine + 2-oxoglutarate + O2 -> ? (high activity) [Zdzalik 2014]; no activity with DNA-1-methyladenine-CH3 [Zdzalik 2014]
Metals and ions in Acanthamoeba polyphaga Mimivirus / Agrobacterium tumefaciens / Cryptosporidium parvum / Rickettsia felis / Tetrahymena thermophila: Fe2+ (required) [Zdzalik 2014]
Cloning in Acanthamoeba polyphaga Mimivirus / Agrobacterium tumefaciens / Cryptosporidium parvum / Rickettsia felis / Tetrahymena thermophila: expressed in Escherichia BL21-CodonPlus(DE3)-RIPL cells [Zdzalik 2014]
Purification in Acanthamoeba polyphaga Mimivirus / Agrobacterium tumefaciens / Cryptosporidium parvum / Rickettsia felis / Tetrahymena thermophila: Talon metal affinity resincolumn chromatography [Zdzalik 2014]
Names used in Acanthamoeba polyphaga Mimivirus / Agrobacterium tumefaciens / Cryptosporidium parvum / Rickettsia felis / Tetrahymena thermophila: AlkB [Zdzalik 2014]; ALKBH8 [Zdzalik 2014]

Protein in Roseobacter denitrificans: alkB (Q16D46) [Zdzalik 2014]
Natural substrates and products in Roseobacter denitrificans: the enzyme displays both DNA repair activity and wobble uridine modification of tRNA [Zdzalik 2014]
Substrates and products in Roseobacter denitrificans: DNA-1,N6-ethenoadenine + 2-oxoglutarate + O2 -> ? [Zdzalik 2014]; DNA-1-methylcytosine-CH3 + 2-oxoglutarate + O2 -> DNA-cytosine + formaldehyde + succinate + CO2 [Zdzalik 2014]; DNA-3,N4-ethenocytosine + 2-oxoglutarate + O2 -> ? (high activity) [Zdzalik 2014]; no activity with DNA-1-methyladenine-CH3 [Zdzalik 2014]
Metals and ions in Roseobacter denitrificans: Fe2+ (required) [Zdzalik 2014]
Cloning in Roseobacter denitrificans: expressed in Escherichia BL21-CodonPlus(DE3)-RIPL cells [Zdzalik 2014]
Purification in Roseobacter denitrificans: Talon metal affinity resincolumn chromatography [Zdzalik 2014]
Names used in Roseobacter denitrificans: AlkB [Zdzalik 2014]; ALKBH8 [Zdzalik 2014]

Protein in Agrobacterium tumefaciens C58 / ATCC 33970 / Tetrahymena thermophila SB210: studied in [Zdzalik 2014]
Natural substrates and products in Agrobacterium tumefaciens C58 / ATCC 33970 / Tetrahymena thermophila SB210: the enzyme displays both DNA repair activity and wobble uridine modification of tRNA [Zdzalik 2014]
Substrates and products in Agrobacterium tumefaciens C58 / ATCC 33970 / Tetrahymena thermophila SB210: DNA-1,N6-ethenoadenine + 2-oxoglutarate + O2 -> ? [Zdzalik 2014]; DNA-1-methylcytosine-CH3 + 2-oxoglutarate + O2 -> DNA-cytosine + formaldehyde + succinate + CO2 [Zdzalik 2014]; DNA-3,N4-ethenocytosine + 2-oxoglutarate + O2 -> ? (high activity) [Zdzalik 2014]; no activity with DNA-1-methyladenine-CH3 [Zdzalik 2014]

Protein in Roseobacter denitrificans OCh: alkB (Q16D46) [Zdzalik 2014]
Natural substrates and products in Roseobacter denitrificans OCh: the enzyme displays both DNA repair activity and wobble uridine modification of tRNA [Zdzalik 2014]
Substrates and products in Roseobacter denitrificans OCh: DNA-1,N6-ethenoadenine + 2-oxoglutarate + O2 -> ? [Zdzalik 2014]; DNA-1-methylcytosine-CH3 + 2-oxoglutarate + O2 -> DNA-cytosine + formaldehyde + succinate + CO2 [Zdzalik 2014]; DNA-3,N4-ethenocytosine + 2-oxoglutarate + O2 -> ? (high activity) [Zdzalik 2014]; no activity with DNA-1-methyladenine-CH3 [Zdzalik 2014]

Protein in Escherichia coli W3110 / ATCC 27325: studied in [Falnes 2002]
Substrates and products in Escherichia coli W3110 / ATCC 27325: DNA-1-methyladenine + 2-oxoglutarate + O2 -> DNA-adenine + formaldehyde + succinate + CO2 [Falnes 2002]; DNA-3-methylcytosine + 2-oxoglutarate + O2 -> DNA-cytosine + formaldehyde + succinate + CO2 [Falnes 2002]; methylated single-stranded poly(deoxyadenosine) + 2-oxoglutarate + O2 -> single-stranded poly(deoxyadenosine) + formaldehyde + succinate + CO2 [Falnes 2002]; although the lesions targeted by AlkB are introduced primarily into single-stranded DNA, AlkB is also capable of removing lesions from double-stranded DNA [Falnes 2002]

Protein in Escherichia coli AB1157: studied in [Vagbo 2013]
Natural substrates and products in Escherichia coli AB1157: DNA-base-CH3 + 2-oxoglutarate + O2 -> DNA-base + formaldehyde + succinate + CO2 [Vagbo 2013]; N1-methyladenine + 2-oxoglutarate + O2 -> adenine + formaldehyde + succinate + CO2 [Vagbo 2013]; N3-methylcytosine + 2-oxoglutarate + O2 -> cytosine + formaldehyde + succinate + CO2 [Vagbo 2013]; RNA-base-CH3 + 2-oxoglutarate + O2 -> RNA-base + formaldehyde + succinate + CO2 [Vagbo 2013]

References:
[Yi 2009] Yi, C.; Yang, C.G.; He, C. A non-heme iron-mediated chemical demethylation in DNA and RNA (2009), Acc. Chem. Res., 42, 519-529.
[Koivisto 2003] Koivisto, P.; Duncan, T.; Lindahl, T.; Sedgwick, B. Minimal methylated substrate and extended substrate range of Escherichia coli AlkB protein, a 1-methyladenine-DNA dioxygenase (2003), J. Biol. Chem., 278, 44348-44354.
[Koivisto 2004] Koivisto, P.; Robins, P.; Lindahl, T.; Sedgwick, B. Demethylation of 3-methylthymine in DNA by bacterial and human DNA dioxygenases (2004), J. Biol. Chem., 279, 40470-40474.
[Sedgwick 2006] Sedgwick, B.; Robins, P.; Lindahl, T. Direct removal of alkylation damage from DNA by AlkB and related DNA dioxygenases (2006), Methods Enzymol., 408, 108-120.
[Ougland 2004] Ougland, R.; Zhang, C.M.; Liiv, A.; Johansen, R.F.; Seeberg, E.; Hou, Y.M.; Remme, J.; Falnes, P.O. AlkB restores the biological function of mRNA and tRNA inactivated by chemical methylation (2004), Mol. Cell, 16, 107-116.
[Falnes 2002] Falnes, P.O.; Johansen, R.F.; Seeberg, E. AlkB-mediated oxidative demethylation reverses DNA damage in Escherichia coli (2002), Nature, 419, 178-182.
[Aas 2003] Aas, P.A.; Otterlei, M.; Falnes, P.O.; Vagbo, C.B.; Skorpen, F.; Akbari, M.; Sundheim, O.; Bjoras, M.; Slupphaug, G.; Seeberg, E.; Krokan, H.E. Human and bacterial oxidative demethylases repair alkylation damage in both RNA and DNA (2003), Nature, 421, 859-863.
[Mishina 2004b] Mishina, Y.; Lee, C.H.; He, C. Interaction of human and bacterial AlkB proteins with DNA as probed through chemical cross-linking studies (2004), Nucleic Acids Res., 32, 1548-1554.
[Falnes 2004a] Falnes, P.O.; Bjoras, M.; Aas, P.A.; Sundheim, O.; Seeberg, E. Substrate specificities of bacterial and human AlkB proteins (2004), Nucleic Acids Res., 32, 3456-3461.
[Falnes 2004b] Falnes, P.O. Repair of 3-methylthymine and 1-methylguanine lesions by bacterial and human AlkB proteins (2004), Nucleic Acids Res., 32, 6260-6267.
[van den Born 2008] van den Born, E.; Omelchenko, M.V.; Bekkelund, A.; Leihne, V.; Koonin, E.V.; Dolja, V.V.; Falnes, P.?. Viral AlkB proteins repair RNA damage by oxidative demethylation (2008), Nucleic Acids Res., 36, 5451-5461.
[Duncan 2002] Duncan, T.; Trewick, S.C.; Koivisto, P.; Bates, P.A.; Lindahl, T.; Sedgwick, B. Reversal of DNA alkylation damage by two human dioxygenases (2002), Proc. Natl. Acad. Sci. USA, 99, 16660-5.
[Li 2013] Li, P.; Gao, S.; Wang, L.; Yu, F.; Li, J.; Wang, C.; Li, J.; Wong, J. ABH2 couples regulation of ribosomal DNA transcription with DNA alkylation repair (2013), Cell Rep., 4, 817-829.
[Vagbo 2013] Vagbo, C.B.; Svaasand, E.K.; Aas, P.A.; Krokan, H.E. Methylation damage to RNA induced in vivo in Escherichia coli is repaired by endogenous AlkB as part of the adaptive response (2013), DNA Repair, 12, 188-195.
[Beharry 2016] Beharry, A.A.; Lacoste, S.; OConnor, T.R.; Kool, E.T. Fluorescence monitoring of the oxidative repair of DNA alkylation damage by ALKBH3, a prostate cancer marker (2016), J. Am. Chem. Soc., 138, 3647-3650.
[Wang 2015] Wang, P.; Wu, J.; Ma, S.; Zhang, L.; Yao, J.; Hoadley, K.A.; Wilkerson, M.D.; Perou, C.M.; Guan, K.L.; Ye, D.; Xiong, Y. Oncometabolite D-2-hydroxyglutarate inhibits ALKBH DNA repair enzymes and sensitizes IDH mutant cells to alkylating agents (2015), Cell Rep., 13, 2353-2361 .
[Silvestrov 2014] Silvestrov, P.; Mueller, T.A.; Clark, K.N.; Hausinger, R.P.; Cisneros, G.A. Homology modeling, molecular dynamics, and site-directed mutagenesis study of AlkB human homolog 1 (ALKBH1) (2014), J. Mol. Graph. Model., 54, 123-130 .
[Zdzalik 2014] Zdzalik, D.; Vagbo, C.B.; Kirpekar, F.; Davydova, E.; Puscian, A.; Maciejewska, A.M.; Krokan, H.E.; Klungland, A.; Tudek, B.; van den Born, E.; Falnes, P.O. Protozoan ALKBH8 oxygenases display both DNA repair and tRNA modification activities (2014), PLoS ONE, 9, e98729 .
[Soll 2017] Soll, J.M.; Sobol, R.W.; Mosammaparast, N. Regulation of DNA alkylation damage repair lessons and therapeutic opportunities (2017), Trends Biochem. Sci., 42, 206-218 .